Causal activity model. Organism: Danio rerio.

1. activity of fhl1a [PMID 29521230]
   is causally upstream of or within skeletal muscle cell differentiation [PMID 29521230]

2. activity of fhl1a [PMID 29521230]
   is causally upstream of or within skeletal muscle satellite cell differentiation [PMID 29521230]

Gene products: fhl1a

Model: ZDB-PUB-180310-7